15-methylhexadecasphing-4-enine 1-phosphate (cpd40269) in ModelSEED biochemistry

formula C17H35NO5P, charge -1; SMILES CC(C)CCCCCCCCC/C=C/[C@@H](O)[C@@H]([NH3+])COP(=O)([O-])[O-]; InChIKey KGHLSJONZZZQPJ-KORIGIIASA-M

Synonyms: (2S,3R,4E)-2-azaniumyl-3-hydroxy-15-methylhexadec-4-en-1-yl phosphate; 15-methylhexadecasphingosine 1-phosphate(1-)

ChEBI 70991

Formed in:
- ATP + 15-methylhexadecasphing-4-enine <=> ADP + H+ + 15-methylhexadecasphing-4-enine 1-phosphate (rxn50302)
Consumed in:
- 15-methylhexadecasphing-4-enine 1-phosphate <=> Phosphoethanolamine + (2E)-13-methyltetradecenal (rxn50303)
- H2O + 15-methylhexadecasphing-4-enine 1-phosphate => Phosphate + 15-methylhexadecasphing-4-enine (rxn50304)